Organism: Homo sapiens
Source: miRTarBase
Content: experimentally tested microRNA to target interactions; genes are those of the organism named

Weak evidence from HITS-CLIP, PMID 19536157 (7):
- BCLAF3 (BCLAF1 and THRAP3 family member 3)
- GMPR (guanosine monophosphate reductase)
- TRIM67 (tripartite motif containing 67)
- TNRC6C (trinucleotide repeat containing adaptor 6C)
- HOXC8 (homeobox C8)
- ICOSLG (inducible T cell costimulator ligand)
- BHLHA15 (basic helix-loop-helix family member a15)

Weak evidence from HITS-CLIP, PMID 23313552 (1):
ZNF267

Weak evidence from HITS-CLIP, PMID 23824327 (20):
- ABI2 (abl interactor 2)
- CATSPER4 (cation channel sperm associated 4)
- DAZAP2 (DAZ associated protein 2)
- FBXL18 (F-box and leucine rich repeat protein 18)
- FGF10 (fibroblast growth factor 10)
- FSIP2 (fibrous sheath interacting protein 2)
- GDE1 (glycerophosphodiester phosphodiesterase 1)
- MACROD2 (mono-ADP ribosylhydrolase 2)
- MPV17L (MPV17 mitochondrial inner membrane protein like)
- ODF4 (outer dense fiber of sperm tails 4)
- PDRG1 (p53 and DNA damage regulated 1)
- POU2F1 (POU class 2 homeobox 1)
- PRPSAP1 (phosphoribosyl pyrophosphate synthetase associated protein 1)
- RAB3B (RAB3B, member RAS oncogene family)
- RNF11 (ring finger protein 11)
- SHISA6 (shisa family member 6)
- SPIDR (scaffold protein involved in DNA repair)
- TOMM20 (translocase of outer mitochondrial membrane 20)
- ZBTB22 (zinc finger and BTB domain containing 22)
- ZNF85 (zinc finger protein 85)

Weak evidence from HITS-CLIP, PMID 28735896 (1):
- CPE (carboxypeptidase E)

Weak evidence from PAR-CLIP, PMID 20371350 (1):
- SSBP4 (single stranded DNA binding protein 4)

Weak evidence from PAR-CLIP, PMID 21572407 (3):
PURA, SS18, SZRD1

Weak evidence from PAR-CLIP, PMID 22012620 (2):
- CALM1 (calmodulin 1)
- OCIAD1 (OCIA domain containing 1)

Weak evidence from PAR-CLIP, PMID 22100165 (1):
CYP11B2

Weak evidence from PAR-CLIP, PMID 22291592 (1):
SLC71A1

Weak evidence from PAR-CLIP, PMID 23446348 (4):
- H1-0 (H1.0 linker histone)
- IREB2 (iron responsive element binding protein 2)
- POLR3G (RNA polymerase III subunit G)
- PPP6R3 (protein phosphatase 6 regulatory subunit 3)

Weak evidence from PAR-CLIP, PMID 23592263 (4):
TPP1, SYT7, AGO2, TIPE3

Weak evidence from PAR-CLIP, PMID 23708386 (1):
CERS4

Weak evidence from PAR-CLIP, PMID 24398324 (1):
PABPC3

Weak evidence from PAR-CLIP, PMID 26701625 (2):
- BCL2L1 (BCL2 like 1)
- RGP1 (RGP1 partner of RAB6A GEF complex)

Weak evidence from PAR-CLIP, PMID 27292025 (1):
MEIS1

microRNA: hsa-miR-6841-3p
